# Adenosine 3',5'-bisphosphate
KEGG compound C00054
Also called: PAP; 3'-Phosphoadenylate; Phosphoadenosine phosphate

[Properties]
* Formula: C10H15N5O10P2
* Exact mass: 427.0294
* Mol weight: 427.20

[Reactions]
* Adenosine 3',5'-bisphosphate + H2O <=> AMP + Orthophosphate (R00188, EC 3.1.3.7, 3.1.3.97)
* 3'-Phosphoadenylyl sulfate + H2O <=> Sulfate + Adenosine 3',5'-bisphosphate (R00507, EC 3.6.2.2)
* 3'-Phosphoadenylyl sulfate + Estradiol-17beta <=> Adenosine 3',5'-bisphosphate + Estradiol-17beta 3-sulfate (R00535, EC 2.8.2.15)
* 3'-Phosphoadenylyl sulfate + 2-Methoxyestrone <=> Adenosine 3',5'-bisphosphate + 2-Methoxyestrone 3-sulfate (R00536, EC 2.8.2.15)
* 3'-Phosphoadenylyl sulfate + 2-Methoxy-17beta-estradiol <=> Adenosine 3',5'-bisphosphate + 2-Methoxyestradiol-17beta 3-sulfate (R00537, EC 2.8.2.15)
* Alcohol + 3'-Phosphoadenylyl sulfate <=> Alkyl sulfate + Adenosine 3',5'-bisphosphate (R00629, EC 2.8.2.2)
* 3'-Phosphoadenylyl sulfate + Choline <=> Adenosine 3',5'-bisphosphate + Choline sulfate (R01027, EC 2.8.2.6)
* 3'-Phosphoadenylyl sulfate + Thiol <=> Adenosine 3',5'-bisphosphate + S-Alkyl thiosulfate (R01236, EC 2.8.2.16)
* 3'-Phosphoadenylyl sulfate + Phenol <=> Adenosine 3',5'-bisphosphate + Aryl sulfate (R01242, EC 2.8.2.1)
* CoA + Apo-[acyl-carrier protein] <=> Adenosine 3',5'-bisphosphate + Acyl-carrier protein (R01625, EC 2.7.8.7, 2.7.8.-)
* 3'-Phosphoadenylyl sulfate + Aniline <=> Adenosine 3',5'-bisphosphate + Benzenamine sulfate (R01861, EC 2.8.2.3)
* Thioredoxin + 3'-Phosphoadenylyl sulfate <=> Thioredoxin disulfide + Sulfite + Adenosine 3',5'-bisphosphate (R02021, EC 1.8.4.8)
* 3'-Phosphoadenylyl sulfate + [Heparan sulfate]-glucosamine <=> Adenosine 3',5'-bisphosphate + [Heparan sulfate]-N-sulfoglucosamine (R02122, EC 2.8.2.8)
* 3'-Phosphoadenylyl sulfate + Quercetin <=> Adenosine 3',5'-bisphosphate + Quercetin 3-sulfate (R02159, EC 2.8.2.25)
* 3'-Phosphoadenylyl sulfate + Chondroitin <=> Adenosine 3',5'-bisphosphate + Chondroitin 4-sulfate (R02180, EC 2.8.2.5)
* 3'-Phosphoadenylyl sulfate + Chondroitin <=> Adenosine 3',5'-bisphosphate + Chondroitin 6-sulfate (R02181, EC 2.8.2.17)
* 3'-Phosphoadenylyl sulfate + Estrone <=> Adenosine 3',5'-bisphosphate + Estrone 3-sulfate (R02350, EC 2.8.2.15, 2.8.2.4)
* 3'-Phosphoadenylyl sulfate + Protein tyrosine <=> Adenosine 3',5'-bisphosphate + Protein tyrosine-O-sulfate (R02586, EC 2.8.2.20)
* 3'-Phosphoadenylyl sulfate + Quercetin 3-sulfate <=> Adenosine 3',5'-bisphosphate + Quercetin 3,3'-bissulfate (R02632, EC 2.8.2.26)
* 3'-Phosphoadenylyl sulfate + Quercetin 3-sulfate <=> Adenosine 3',5'-bisphosphate + Quercetin 3,4'-bissulfate (R02633, EC 2.8.2.27)
* 3'-Phosphoadenylyl sulfate + Amine <=> Adenosine 3',5'-bisphosphate + Sulfamate (R02809, EC 2.8.2.3)
* 3'-Phosphoadenylyl sulfate + Cortisol <=> Adenosine 3',5'-bisphosphate + Cortisol 21-sulfate (R02839, EC 2.8.2.18)
* 3'-Phosphoadenylyl sulfate + Renilla luciferin <=> Adenosine 3',5'-bisphosphate + Luciferyl sulfate (R03138, EC 2.8.2.10)
* 3'-Phosphoadenylyl sulfate + Desulfoglucotropeolin <=> Adenosine 3',5'-bisphosphate + Glucotropaeolin (R03214, EC 2.8.2.24)
* 3'-Phosphoadenylyl sulfate + Quercetin 3,3'-bissulfate <=> Adenosine 3',5'-bisphosphate + Quercetin 3,3',7-trissulfate (R03289, EC 2.8.2.28)
* 3'-Phosphoadenylyl sulfate + Dehydroepiandrosterone <=> Adenosine 3',5'-bisphosphate + Dehydroepiandrosterone sulfate (R03405, EC 2.8.2.2)
* 3'-Phosphoadenylyl sulfate + Keratan sulfate <=> Adenosine 3',5'-bisphosphate + Keratan sulfate (R03553, EC 2.8.2.21)
* 3'-Phosphoadenylyl sulfate + Psychosine <=> Adenosine 3',5'-bisphosphate + Psychosine sulfate (R03700, EC 2.8.2.13)
* 3'-Phosphoadenylyl sulfate + Phenolic steroid <=> Adenosine 3',5'-bisphosphate + Steroid O-sulfate (R03946, EC 2.8.2.15)
* 3'-Phosphoadenylyl sulfate + Taurolithocholate <=> Adenosine 3',5'-bisphosphate + Taurolithocholate sulfate (R03987, EC 2.8.2.14)
* 3'-Phosphoadenylyl sulfate + Galactosylceramide <=> Adenosine 3',5'-bisphosphate + Sulfatide (R04017, EC 2.8.2.11)
* 3'-Phosphoadenylyl sulfate + L-Tyrosine methyl ester <=> Adenosine 3',5'-bisphosphate + L-Tyrosine methyl ester 4-sulfate (R04213, EC 2.8.2.9)
* 3'-Phosphoadenylyl sulfate + UDP-N-acetyl-D-galactosamine 4-sulfate <=> Adenosine 3',5'-bisphosphate + UDP-N-acetyl-D-galactosamine 4,6-bissulfate (R04476, EC 2.8.2.7)
* 3'-Phosphoadenylyl sulfate + alpha-D-Glucosyl-1,6-alpha-D-glucosyl-1,6-alpha-D-glucosyl-1,3-1-O-alkyl-2-O-acylglycerol <=> Adenosine 3',5'-bisphosphate + 6-Sulfo-alpha-D-glucosyl-1,6-alpha-D-glucosyl-1,6-alpha-D-glucosyl-1,3-1-O-alkyl-2-O-acylglycerol (R04643, EC 2.8.2.19)
* 3'-Phosphoadenylyl selenate + NADPH <=> Adenosine 3',5'-bisphosphate + Selenite + NADP+ + H+ (R04940)
* 3'-Phosphoadenylyl sulfate + Digalactosylceramide <=> Adenosine 3',5'-bisphosphate + Digalactosylceramide sulfate (R05105, EC 2.8.2.11)
* 3'-Phosphoadenylyl sulfate + [Heparan sulfate]-glucosamine <=> Adenosine 3',5'-bisphosphate + [Heparan sulfate]-glucosamine 3-sulfate (R05798, EC 2.8.2.23, 2.8.2.29)
* Galabiosylceramide + 3'-Phosphoadenylyl sulfate <=> Digalactosylceramide sulfate + Adenosine 3',5'-bisphosphate (R06122, EC 2.8.2.11)
* 3'-Phosphoadenylyl sulfate + Galactosylceramide <=> Adenosine 3',5'-bisphosphate + Sulfatide (R06279, EC 2.8.2.11)
* Quercetin 3,4'-bissulfate + 3'-Phosphoadenylyl sulfate <=> Quercetin 3,4',7-trissulfate + Adenosine 3',5'-bisphosphate (R06809, EC 2.8.2.28)
* 3'-Phosphoadenylyl sulfate + Glycolithocholate <=> Adenosine 3',5'-bisphosphate + Sulfoglycolithocholate (R07287, EC 2.8.2.14)
* 3'-Phosphoadenylyl sulfate + Dermatan <=> Adenosine 3',5'-bisphosphate + Dermatan 6'-sulfate (R07288, EC 2.8.2.17)
* 3'-Phosphoadenylyl sulfate + Glycochenodeoxycholate <=> Adenosine 3',5'-bisphosphate + Glycochenodeoxycholate 7-sulfate (R07289, EC 2.8.2.34)
* 3'-Phosphoadenylyl sulfate + Petromyzonol <=> Adenosine 3',5'-bisphosphate + Petromyzonol 24-sulfate (R07797, EC 2.8.2.31)
* 3'-Phosphoadenylyl sulfate + Scymnol <=> Adenosine 3',5'-bisphosphate + 5beta-Scymnol sulfate (R07798, EC 2.8.2.32)
* Indolylmethyl-desulfoglucosinolate + 3'-Phosphoadenylyl sulfate <=> Glucobrassicin + Adenosine 3',5'-bisphosphate (R08167, EC 2.8.2.24)
* p-Hydroxybenzyldesulphoglucosinolate + 3'-Phosphoadenylyl sulfate <=> Sinalbin + Adenosine 3',5'-bisphosphate (R08662, EC 2.8.2.-)
* 3-Methylthiopropyl-desulfoglucosinolate + 3'-Phosphoadenylyl sulfate <=> Glucoiberverin + Adenosine 3',5'-bisphosphate (R08669, EC 2.8.2.-)
* 4-Methylthiobutyl-desulfoglucosinolate + 3'-Phosphoadenylyl sulfate <=> Glucoerucin + Adenosine 3',5'-bisphosphate (R08671, EC 2.8.2.-)
* desulfo-Glucosinolate + 3'-Phosphoadenylyl sulfate <=> Glucosinolate + Adenosine 3',5'-bisphosphate (R08688, EC 2.8.2.38)
* Dehydroalanine + 3'-Phosphoadenylyl sulfate <=> L-Cysteate + Adenosine 3',5'-bisphosphate (R08699)
* Cholesterol + 3'-Phosphoadenylyl sulfate <=> Cholesterol sulfate + Adenosine 3',5'-bisphosphate (R08977, EC 2.8.2.14, 2.8.2.2)
* Pregnenolone + 3'-Phosphoadenylyl sulfate <=> 3beta-Hydroxypregn-5-en-20-one sulfate + Adenosine 3',5'-bisphosphate (R08978, EC 2.8.2.14, 2.8.2.2)
* 7-Hydroxymethyl-12-methylbenz[a]anthracene + 3'-Phosphoadenylyl sulfate <=> 7-Hydroxymethyl-12-methylbenz[a]anthracene sulfate + Adenosine 3',5'-bisphosphate (R09444, EC 2.8.2.14)
* 3'-Phosphoadenylyl sulfate + Desulfo-A47934 <=> Adenosine 3',5'-bisphosphate + A47934 (R10655, EC 2.8.2.36)
* CoA + H2O <=> Pantetheine 4'-phosphate + Adenosine 3',5'-bisphosphate (R10747, EC 3.6.1.77, 3.6.1.-)
* 3'-Phosphoadenylyl sulfate + OA-6129 B1 <=> Adenosine 3',5'-bisphosphate + OA-6129 C (R10751, EC 2.8.2.-)
* 3'-Phosphoadenylyl sulfate + Galactosyl-1-alkyl-2-acylglycerol <=> Adenosine 3',5'-bisphosphate + Seminolipid (R10805, EC 2.8.2.11)
* 3'-Phosphoadenylyl sulfate + Dermatan 4-sulfate <=> Adenosine 3',5'-bisphosphate + Dermatan 4,6-sulfate (R10868, EC 2.8.2.33)
* 3'-Phosphoadenylyl sulfate + Chondroitin 4-sulfate <=> Adenosine 3',5'-bisphosphate + Chondroitin 4,6-sulfate (R10869, EC 2.8.2.33)
* 3'-Phosphoadenylyl sulfate + Dermatan <=> Adenosine 3',5'-bisphosphate + Dermatan 4-sulfate (R10873, EC 2.8.2.35)
* 3'-Phosphoadenylyl sulfate + alpha,alpha-Trehalose <=> Adenosine 3',5'-bisphosphate + 2-Sulfotrehalose (R10971, EC 2.8.2.37)
* 3'-Phosphoadenylyl sulfate + 12-Hydroxyjasmonate <=> Adenosine 3',5'-bisphosphate + 12-Sulfooxyjasmonate (R11796, EC 2.8.2.39)
* 3'-Phosphoadenylyl sulfate + 7-Methylthioheptyl-desulfoglucosinolate <=> Adenosine 3',5'-bisphosphate + 7-Methylthioheptyl glucosinolate (R11887, EC 2.8.2.38)
* 3'-Phosphoadenylyl sulfate + 8-Methylthiooctyl-desulfoglucosinolate <=> Adenosine 3',5'-bisphosphate + 8-Methylthiooctyl glucosinolate (R11888, EC 2.8.2.38)
* 3'-Phosphoadenylyl sulfate + omega-Hydroxy-beta-dihydromenaquinone-9 <=> Adenosine 3',5'-bisphosphate + omega-Sulfo-beta-dihydromenaquinone-9 (R12794, EC 2.8.2.40)
* 3'-Phosphoadenylyl sulfate + Lactosylceramide <=> Adenosine 3',5'-bisphosphate + Lactosylceramide sulfate (R12960, EC 2.8.2.11)
* 3'-Phosphoadenylyl sulfate + Heparosan D-glucuronate <=> Adenosine 3',5'-bisphosphate + Heparosan-N-sulfate D-glucuronate (R13047, EC 2.8.2.8)
* 3'-Phosphoadenylyl sulfate + Heparan sulfate containing L-iduronate 2-sulfate <=> Adenosine 3',5'-bisphosphate + 3-O-Sulfated heparan sulfate containing L-iduronate 2-sulfate (R13048, EC 2.8.2.30)

[Pathways]
* Purine metabolism (map00230)
* Glycosaminoglycan biosynthesis - chondroitin sulfate / dermatan sulfate (map00532)
* Glycosaminoglycan biosynthesis - heparan sulfate / heparin (map00534)
* Pantothenate and CoA biosynthesis (map00770)
* Sulfur metabolism (map00920)
* Metabolic pathways (map01100)

[Cross-references]
* CAS: 1053-73-2
* PubChem: 3356
* ChEBI: 17985
* KNApSAcK: C00019352
* PDB-CCD: A3P[PDBj]
* J-GLOBAL: J14.396K
